Reaction: ADP-beta-D-ribose (MNXM1104545) + H2O (WATER) = aldehydo-D-ribose 5-phosphate (MNXM1363911) + 4 H(+) (MNXM1) + AMP (MNXM728294)
Mass and charge balanced.
Compounds:
- ADP-beta-D-ribose (MNXM1104545; chebi:191409), C15H23N5O14P2, charge 0, SMILES NC1=C2N=CN([C@@H]3O[C@H](COP(=O)(O)OP(=O)(O)OC[C@H]4O[C@@H](O)[C@H](O)[C@@H]4O)[C@@H](O)[C@H]3O)C2=NC=N1
- H2O (WATER; mnx:WATER), H2O, charge 0, SMILES [H]O[H]
- aldehydo-D-ribose 5-phosphate (MNXM1363911; chebi:58273), C5H9O8P, charge -2, SMILES O=C[C@H](O)[C@H](O)[C@H](O)COP(=O)([O-])[O-]
- H(+) (MNXM1; mnx:PROTON), H, charge 1, SMILES [H+]
- AMP (MNXM728294; chebi:456215), C10H12N5O7P, charge -2, SMILES NC1=NC=NC2=C1N=CN2[C@@H]1O[C@H](COP(=O)([O-])[O-])[C@@H](O)[C@H]1O

The same reaction in each source database:
- SABIO-RK: H2O + ADPribose = AMP + Ribose-phosphate
- SABIO-RK: H2O + ADPribose = AMP + D-Ribose 5-phosphate

Names: ADP-ribose diphosphatase; ADP-sugar diphosphatase; UDP-sugar diphosphatase; Mn(2+)-dependent ADP-ribose/CDP-alcohol diphosphatase
EC numbers: 3.1.4; 3.6.1.13 (ADP-ribose diphosphatase); 3.6.1.21 (ADP-sugar diphosphatase); 3.6.1.45 (UDP-sugar diphosphatase); 3.6.1.53 (Mn(2+)-dependent ADP-ribose/CDP-alcohol diphosphatase)
Source identifiers: SABIO-RK 14413, SABIO-RK 233
MetaNetX MNXR152014
